Organism: Clostridia-1
Source: RegPrecise 3
Regulator type: Transcription factor
Regulation mode: repressor
Genomes: Clostridium beijerincki NCIMB 8052 (5 genes); Clostridium perfringens ATCC 13124 (8 genes); Clostridium tetani E88 (4 genes); Clostridium acetobutylicum ATCC 824 (6 genes); Clostridium novyi NT (4 genes); Clostridium botulinum A str. ATCC 3502 (3 genes); Clostridium kluyveri DSM 555 (8 genes); Clostridium butyricum 5521 (4 genes)
Most common sites: CAAAAGCCGAGTATTTTGGTAAGATATAA, TTATAACATAGTAAACTGATAAGAATTAT, TTATTGTTGACAAATTTACTCGGTTTTGA, ATAAAGTACATCGAATTAGTCAGATTTAG, ATAATTCAGAGTAATTAACTAGGAATTAG, TAAATTCCTACTAAAATAGTCTTGATTTA

Regulated gene orthologs, most conserved first:
- iscR (Iron-sulfur cluster assembly transcription factor IscR): 8 of 8 genomes (Cbei_1097, CPF_2040, CTC01049, CAC1675, NT01CX_2284, CBO2569, CKL_1317, CBY_2622)
- iscS (Cysteine desulfurase (EC 2.8.1.7)): 7 of 8 genomes (Cbei_1098, CPF_2039, CTC01050, NT01CX_2283, CBO2568, CKL_1318, CBY_2621)
- iscU (Iron-sulfur cluster assembly scaffold protein IscU/NifU-like): 7 of 8 genomes (Cbei_1099, CPF_2038, CTC01051, NT01CX_2282, CBO2567, CKL_1319, CBY_2620)
- trmU (tRNA (5-methylaminomethyl-2-thiouridylate)-methyltransferase (EC 2.1.1.61)): 5 of 8 genomes (Cbei_1100, CPF_2037, CTC01052, NT01CX_2281, CBY_2619)
- sufC (Iron-sulfur cluster assembly ATPase protein SufC): 2 of 8 genomes (CAC3288, CKL_0828)
- sufB (Iron-sulfur cluster assembly protein SufB): 2 of 8 genomes (CAC3289, CKL_0829)
- sufD (Iron-sulfur cluster assembly protein SufD): 2 of 8 genomes (CAC3290, CKL_0830)
- sufE (Putative iron-sulfur cluster assembly scaffold protein for SUF system): 2 of 8 genomes (CAC3292, CKL_0832)
- cysK (Cysteine synthase (EC 2.5.1.47)): 1 of 8 genomes (Cbei_4356)
- ldh (L-lactate dehydrogenase (EC 1.1.1.27)): 1 of 8 genomes (CPF_0098)
- hesB (HesB family protein): 1 of 8 genomes (CPF_0654)
- yxeON (Cysteine ABC transporter, substrate-binding protein fused to permease component): 1 of 8 genomes (CPF_2350)
- yxeM (Amino acid ABC transporter, ATP-binding protein): 1 of 8 genomes (CPF_2349)
- sufS (Cysteine desulfurase (EC 2.8.1.7), SufS subfamily): 1 of 8 genomes (CKL_0831)

Regulog: IscR - Clostridia-1
Biological process: Iron-sulfur cluster biogenesis
Effector: Iron-sulfur cluster redox state
Regulator family: Rrf2
